One subsystem of Recon3D, a genome-scale metabolic model of Homo sapiens, version 3.01: 1972 reactions and 40 genes (part 5 of 5).

reaction | equation | compartment | EC | gene rule | PMID
Boundary reactions, extracellular space, both ways: (8Z,11Z,14Z)-Eicosatrienoic Acid; Dodecanoic Acid; D-Glycerate; Glycerol 2-Phosphate; Glycolate; L-Cysteic Acid; Oxaloacetate; Phenylacetate; Phenyllactate; O-Phospho-L-Serine; 9E-Tetradecenoic Acid (N-C14:1); 3-Hydroxycinnamic Acid; 3-Hydroxyphenylpropionic Acid (3-Hppa); N-Benzoylglycinate; Phenylacetylglycine; Benzoate; P-Cresol; P-Cresol Sulfate; Indoxyl Sulfate; L-Normetanephrine; Metanephrine; 16Alpha-Hydroxyestrone; Retinal; Maltotetraose; 1-Methylnicotinamide; L-Prolinylglycine; 6,7-Dihydrobiopterin; 5,6,7,8-Tetrahydrobiopterin; Adenosine-5'-Diphosphate-Ribose; Alanyl-Arginyl-Cysteine; Alanyl-Arginyl-Glycine; Alanyl-Asparaginyl-Leucine; Alanyl-Glycyl-Lysine; Alanyl-Histidyl-Alanine; Alanyl-Lysine-Threonine; Arginyl-Alanyl-Alanine; Arginyl-Alanine-Phenylalanine; Arginyl-Alanyl-Threonine; Arginyl-Arginine; Arginyl-Arginyl-Lysine; Arginyl-Arginyl-Metheonine; Arginyl-Cystinyl-Glycine; Arginyl-Cystinyl-Serine; Arginyl-Glutamyl-Glutamate; Arginyl-Glutamyl-Proline; Arginyl-Glycyl-Glycine; Arginyl-Histidyl-Threonine; Arginyl-Leucyl-Phenylalanine; Arginyl-Lysyl-Aspartate; Arginyl-Phenylalanine-Arginine; Arginyl-Prolyl-Methionine; Arginyl-Prolyl-Threonine; Arginyl-Seryl-Serine; Argtyrval; Arginyl-Valyl-Cysteine; Arginyl-Valyl-Tryptophan; Asparaginyl-Asparaginyl-Arginine; Asparaginyl-Cysteinyl-Cysteine; Asparaginyl-Methionyl-Proline; Asparaginyl-Phenylalanyl-Aspartate; Asparaginyl-Phenylalanyl-Cysteine; Asparaginyl-Tyrosyl-Glycine; Asparaginyl-Tyrosyl-Phenylalanine; Asparaginyl-Tyrosyl-Threonine; Asparaginyl-Alanyl-Arginine; Aspartyl-Asparaginyl-Glutamate; Aspartyl-Glutamate; Aspartyl-Glutamyl-Proline; Aspartyl-Glutamyl-Tryptophan; Aspartyl-Histidyl-Cysteine; Aspartyl-Histidyl-Proline; Aspartyl-Lysyl-Glutamate; Aspartyl-Lysyl-Histidine; Aspartyl-Methionyl-Aspartate; Aspartyl-Prolyl-Lysine; Aspartyl-Valyl-Asparagine; Cystyl-Asparaginyl-Methionine; Cystyl-Aspartyl-Phenylalanine; Cystyl-Cysteine; Cystyl-Glutaminyl-Methionine; Cystyl-Glutamyl-Histidine; Cystyl-Glutamyl-Tryptophan; Cystyl-Leucyl-Threonine; Cystyl-Seryl-Methionine; Cystyl-Tyrosyl-Asparagine; Glutaminyl-Asparaginyl-Glutamine; Glutaminyl-Histidyl-Histidine; Glutaminyl-Histidyl-Lysine; Glutaminyl-Lysyl-Lysine; Glutaminyl-Lysyl-Tryptophan; Glutaminyl-Prolyl-Glutamate; Glutaminyl-Tryptophanyl-Glutamate; Glutaminyl-Tyrosyl-Leucine; Glutaminyl-Arginyl-Leucine; Glutaminyl-Asparaginyl-Leucine; Glutamyl-Glutamate; Glutamyl-Isoleucyl-Lysine; Glutamyl-Leucine; Glutamyl-Methionine; Glutamyl-Methioninyl-Histidine; Glutamyl-Threonine; Glutamyl-Threonyl-Lysine; Glutamyl-Tryptophanyl-Alanine; Glycyl-Histidyl-Asparagine; Glycyl-Histidyl-Lysine; Glycyl-Lysyl-Cysteine; Glycyl-Lysyl-Phenylalanine; Glycyl-Tyrosyl-Lysine; Glycyl-Valyl-Histidine; Histidyl-Arginyl-Cysteine; Histidyl-Arginyl-Serine; Histidyl-Aspartate; Histidyl-Cystyl-Cysteine; Histidyl-Glutaminyl-Alanine; Histidyl-Glutamate; Histidyl-Glutamyl-Glutamine; Histidyl-Lysyl-Lysine; Histidyl-Histidyl-Lysine; Histidyl-Lysyl-Alanine; Histidyl-Lysyl-Glutamate; Histidyl-Lysyl-Isoleucine; Histidyl-Lysyl-Threonine; Histidyl-Lysyl-Valine; Histidyl-Methionine; Histidyl-Methionyl-Glutamine; Histidyl-Phenylalanyl-Arginine; Histidyl-Prolyl-Lysine; Histidyl-Tryptophanyl-Histidine; Isoleucyl-Arginyl-Isoleucine; Isoleucyl-Asparaginyl-Histidine; Isolecyl-Aspartate; Isolecyl-Glutaminyl-Glutamate; Isolecyl-Glycyl-Arginine; Isolecyl-Prolyl-Lysine; Isolecyl-Seryl-Arginine; Isolecyl-Tryptophanyl-Tyrosine; Leucyl-Alanyl-Arginine; Leucyl-Asparaginyl-Aspartate; Leucyl-Aspartyl-Lysine; Leucyl-Leucyl-Tryptophan; Leucyl-Proline; Leucyl-Prolyl-Arginine; Leucyl-Seryl-Tryptophan; Leucyl-Tryptophan; Leucyl-Tryptophanyl-Arginine; Leucyl-Tyrosyl-Tyrosine; Leucyl-Valine; Lysyl-Arginyl-Leucine; Lysyl-Cysteinyl-Histidine; Lysyl-Glutaminyl-Phenylalanine.
Boundary reactions, extracellular space, both ways: Lysyl-Glutamyl-Glutamate; Lysyl-Lysyl-Lysine; Lysyl-Phenylalanyl-Isoleucine; Lysyl-Tryptophanyl-Arginine; Lysyl-Tyrosyl-Isoleucine; Lysyl-Valyl-Phenylalanine; Lysyl-Valyl-Tryptophan; Methionyl-Arginyl-Leucine; Methionyl-Asparaginyl-Tyrosine; Methionyl-Glutaminyl-Tyrosine; Methionyl-Glycyl-Arginine; Methionyl-Histidyl-Lysine; Methionyl-Methionyl-Isoleucine; Methionyl-Phenylalanyl-Arginine; Methionyl-Tryptophanyl-Phenylalanine; Phenylalanyl-Asparaginyl-Methionine; Phenylalanyl-Aspartate; Phenylalanyl-Glutaminyl-Phenylalanine; Phenylalanyl-Leucine; Phenylalanyl-Leucyl-Aspartate; Phenylalanyl-Leucyl-Histidine; Phenylalanyl-Lysyl-Alanine; Phenylalanyl-Lysyl-Proline; Phenylalanyl-Phenylalanine; Phenylalanyl-Phenylalaninyl-Asparagine; Phenylalanyl-Phenylalaninyl-Threonine; Phenylalanyl-Prolyl-Arginine; Phenylalanyl-Seryl-Tryptophan; Phenylalanyl-Threonyl-Lysine; Phenylalanyl-Tryptophanyl-Leucine; Phenylalanyl-Tyrosine; Phenylalanyl-Tyrosinyl-Glutamine; Phenylalanyl-Tyrosinyl-Lysine; Prolyl-Arginyl-Aspartate; Prolyl-Arginyl-Cysteine; Prolyl-Asparaginyl-Cysteine; Prolyl-Cysteine; Prolyl-Glutaminyl-Proline; Prolyl-Glutamatsyl-Lysine; Prolyl-Histidine; Prolyl-Histidyl-Tyrosine; Prolyl-Leucyl-Arginine; Prolyl-Lysyl-Proline; Prolyl-Phenylalanine; Prolyl-Prolyl-Arginine; Prolyl-Prolyl-Proline; Prolyl-Tryptophanyl-Lysine; Prolyl-Tryptophanyl-Threonine; Prolyl-Valyl-Glutamine; Seryl-Arginyl-Alanine; Seryl-Arginyl-Tryptophan; Seryl-Cysteinyl-Arginine; Seryl-Glycyl-Glutamate; Seryl-Lysyl-Histidine; Seryl-Phenylalanyl-Lysine; Seryl-Tryptophanyl-Histidine; Threonyl-Arginyl-Tyrosine; Threonyl-Asparaginyl-Tyrosine; Threonyl-Glutaminyl-Glutamate; Threonyl-Glutaminyl-Tyrosine; Threonyl-Histidinyl-Histidine; Threonyl-Isoleucyl-Arginine; Threonyl-Methionyl-Arginine; Threonyl-Phenylalanyl-Arginine; Threonyl-Seryl-Arginine; Threonyl-Threonyl-Arginine; Threonyl-Tyrosyl-Methionine; Tryptophanyl-Alanyl-Proline; Tryptophanyl-Arginyl-Alanine; Tryptophanyl-Aspartyl-Aspartate; Tryptophanyl-Glutaminyl-Glutamine; Tryptophanyl-Glutamyl-Glycine; Tryptophanyl-Glutamyl-Leucine; Tryptophanyl-Glutamyl-Proline; Tryptophanyl-Glutamyl-Tyrosine; Tryptophanyl-Glycyl-Leucine; Tryptophanyl-Glycyl-Phenylalanine; Tryptophanyl-Glycyl-Valine; Tryptophanyl-Histidyl-Methionine; Tryptophanyl-Isoleucyl-Lysine; Tryptophanyl-Isoleucyl-Tryptophan; Tryptophanyl-Leucyl-Valine; Tryptophanyl-Lysine; Tryptophanyl-Methionyl-Arginine; Tryptophanyl-Methionyl-Valine; Tryptophanyl-Phenylalanine; Tryptophanyl-Prolyl-Glycine; Tryptophanyl-Prolyl-Leucine; Tryptophanyl-Prolyl-Valine; Tryptophanyl-Seryl-Tyrosine; Tryptophanyl-Threonyl-Glutamate; Tryptophanyl-Threonyl-Isoleucine; Tryptophanyl-Threonyl-Tyrosine; Tryptophanyl-Tyrosyl-Glutamine; Tryptophanyl-Tyrosyl-Tyrosine; Tryptophanyl-Valyl-Aspartate; Tyrosyl-Alanine; Tyrosyl-Alaninyl-Phenylalanine; Tyrosyl-Arginyl-Glutamate; Tyrosyl-Arginyl-Serine; Tyrosyl-Aspartyl-Arginine; Tyrosyl-Cysteinyl-Glycine; Tyrosyl-Cysteinyl-Threonine; Tyrosyl-Glutamate; Tyrosyl-Leucyl-Arginine; Tyrosyl-Phenylalanyl-Tyrosine; Tyrosyl-Threonine; Tyrosyl-Tryptophanyl-Phenylalanine; Tyrosyl-Tyrosine; Tyrosyl-Valyl-Methionine; Valyl-Arginyl-Glycine; Valyl-Histidyl-Asparagine; Valyl-Leucyl-Phenylalanine; Valyl-Lysyl-Tyrosine; Valyl-Phenylalanyl-Arginine; Valyl-Prolyl-Tryptophan; Valyl-Seryl-Arginine; Valyl-Tryptophanyl-Phenylalanine; Valyl-Tryptophanyl-Valine; Valyl-Valine; Tryptophanyl-Glycyl-Aspartate; Homovanillate; Sphingomyelin; Hexanoate (N-C6:0); L-Homocystine; Core 4; Core 5; Core 7; Core 8; Disialyl-T Antigen; F1Alpha; D-Galactosamine; GlcNac-Alpha-1,4-Core 1; GlcNac-Alpha-1,4-Core 2; Menaquinone-10; Menaquinone-11; Menaquinone-7; Menaquinone-9; De-Fuc Form Of Pa6 (Wo Peptide Linkage); Sialyl-Tn Antigen; Lipoamide; N-Acetyl-D-Galactosamine; N-Acetylneuraminate; Phosphocreatine; Cis-Aconitate; Azelaic Acid; Phosphatidate; O-Methylhippurate; Phosphorylase-Limit Dextrin (Glycogenin-1,6{4[1,4-Glc], 4[1,4-Glc]}); 3Alpha,7Alpha-Dihydroxy-5Beta-Cholestanate.
Boundary reactions, extracellular space, both ways: 3Alpha,7Alpha,12Alpha-Trihydroxy-5Beta-Cholestanoate; 5Beta-Cholestane-3Alpha,7Alpha,26-Triol; 7Alpha-Hydroxycholest-4-En-3-One; 7Alpha,12Alpha-Dihydroxycholest-4-En-3-One; 7-Ketolithocholate; 2-Oxobutanoate; Glutarate; D-Gluconate; Acetoacetate; Adenosine; 2-Oxoglutarate; L-Asparagine; L-Aspartate; Butyrate; Calcium; L-Cysteinylglycine; Chloride; Carbon Dioxide; Cytidine; 2-Deoxyadenosine; Deoxycytidine; Deoxyguanosine; Deoxyinosine; Deoxyuridine; Iron (Fe2+); Iron (Fe3+); Fumarate; D-Galactose; L-Glutamate; Glycine Betaine; Glycylleucine; Glycyl-Phenylalanine; Glycylproline; Proton; Water; L-Isoleucine; Inosine; Potassium; (S)-Lactate; L-Leucine; L-Lysine; (S)-Malate; L-Methionine; Sodium; Nitrite; Oxygen; Ornithine; Orthophosphate; Diphosphate; L-Proline; Riboflavin; L-Serine; Sulfate; Succinate; Thymidine; Urea; Uridine; L-Valine; (R)-Pantothenate; Glycine; L-Cysteine; L-Alanine; L-Histidine; L-Threonine; L-Glutamine; L-Phenylalanine; L-Tyrosine; L-Arginine; Formate; Nicotinate; Indole-3-Acetate; Ammonium; Acetate; N-Acetyl-D-Glucosamine; Citrate; Cytosine; 2-Deoxy-D-Ribose; Ethanolamine; Folate; D-Fructose; Galactitol; D-Glucarate; D-Glucuronate; Glycerol; Hypoxanthine; Maltose; Maltohexaose; Maltotriose; D-Mannose; Putrescine; D-Ribose; Spermidine; Thiamin; L-Tryptophan; Uracil; Xanthine; Aldehydo-D-Xylose; Pyridoxine; Pyridoxal; Pyridoxamine; 4-Hydroxybenzoate; (3,4-Dihydroxyphenyl)Acetate; Propionate; L-Arabinose; D-Glucosamine; Pyruvate; Trehalose; Biotin; Lactose; Adenine; Ethanol; Acetaldehyde; Sucrose; Protoheme; Menaquinone-8; Guanine; 4-Aminobutanoate; Indole; Taurine; Methanethiol; Keto-Phenylpyruvate; Tyramine; 2-Hydroxyphenylacetate; Lanosterol; 3-Methoxy-4-Hydroxymandelate; Glyoxylate; 2-Methylbutyrylglycine; 3-Methylcrotonoylglycine; Isovalerylglycine; N-Acetyl-Tyrosine; Succinylacetone; Vanil-Lactate; N-Acetylvanilalanine; 2-Hydroxy-3-Methyl-Valerate; 2-Hydroxy-Isovalerate; 2-Methyl-3-Hydroxy-Butyrate; 2-Methyl-3-Hydroxy-Valerate; 3-Hydroxy-3-Methyl-Glutarate; 3-Methyl-Glutaconate; 3-Methyl-Glutarate; Propionyl-Glycine; Mevalonate-Lactone; Tiglyl Glycine; 3-Hydroxy-Glutarate; Glutaconate; 3-Hydroxyisovaleric Acid; 3-Hydroxy-Adipate; 3-Hydroxy-Sebacic Acid; 3-Hydoxy-Suberic Acid; 5-Hydroxyhexanoic Acid.
Boundary reactions, extracellular space, both ways: 7-Hydroxy-Octanoate; Ethylmalonic Acid; Hexanoyl-Glycine; Methyl-Succinate; Suberyl-Glycine; 4-Hydroxy-Butyrate; 2-Hydroxy-Isocaproate; 2-Hydroxy-Glutarate; 7Z,10Z-Hexadecadienoic Acid; (Z,Z,Z)-7,10,13-Hexadecatrienoic Acid; Trans-Delta-2-Heptadecanoic Acid; Trans,Cis,Cis-2,11,14-Eicosatrienoic Acid; 5,8,11,14,17-Eicosapentenoic Acid; Isobutyrylglycine; N-Acetyl-L-Cysteine; Agmatine; Trans-4-Coumarate; Succinic Semialdehyde; 15R-Hydroxy-5Z,8Z,11Z,13E,17Z-Eicosapentaenoic Acid; Ecgoninium Methyl Ester; 12 Hydroxy Arachidonic Acid; 18 Hydroxy Arachidonic Acid; Squalene; D-Ornithine; 5-Guanidino-2-Oxopentanoic Acid; Androst-4-Ene-3,17-Dione; 3Beta-Hydroxyandrost-5-En-17-One; 16Alpha-Hydroxydehydroepiandrosterone; 3Alpha-Hydroxy-5Beta-Androstan-17-One; 5Alpha-Androstane-3,17-Dione; 5Alpha-Androstane-3Alpha,17Beta-Diol; Estrone; 2-Hydroxyestrone; 2-Hydroxyestradiol; 2-Methoxyestrone; 2-Methoxyestradiol-17Beta; 21-Hydroxyallopregnanolone; 11-Deoxycortisol; 11-Deoxycorticosterone; Pregnenolone; Allopregnanolone; 17Alpha-Hydroxyprogesterone; 17Alpha-Hydroxypregnenolone; 5Alpha-Pregnane-3,20-Dione; Cholest-5-En-3Beta-Yl Hexadecanoate; Pregnenolone Sulfate; 17Alpha-Hydroxypregnenolone Sulfate; (24S)-24-Hydroxycholesterol; 27-Hydroxycholesterol; 25-Hydroxycholesterol; Desmosterol; Cholesterol Sulfate; 3-Iodo-L-Tyrosine; 3,5-Diiodo-L-Tyrosine; 13-Cis-Retinoate; 9-Cis-Retinoate; 2,5-Dihydroxybenzoate; 3,4-Dihydroxymandelate; Formyl-N-Acetyl-5-Methoxykynurenamine; Peroxynitrite; 18R-Hydroxy-5Z,8Z,11Z,14Z,16E-Eicosapentaenoic Acid; (+-)-5-Hydroxy-6E,8Z,11Z,14Z,17Z-Eicosapentaenoic Acid; 5,15-Dihydroxyeicosatetraenoic Acid; 15-Deoxy-Prostaglandin J2; 11-Dehydrothromboxane B2; 4-Hydroxy-2-Nonenal; Homocysteine Thiolactone; Gamma-L-Glutamyl-L-Cysteine; N(8)-Acetylspermidine; 5-Methoxytryptophol; Melatonin; 6-Hydroxymelatonin; Tryptamine; Picolinic Acid; N-Methylsalsolinol; (-)-Salsolinol; Coproporphyrin I; Uroporphyrin I; Coproporphyrin Iii; N(Tele)-Methylhistaminium; Porphobilinogen; Trimethylenediaminium; Methylammonium; (R)-Propane-1,2-Diol; S-Adenosylmethioninamine; L-Xylulose; D-Xylulose; Malonic Dialdehyde; Sphingosine; Trans-Hexadec-2-Enoyl Carnitine; Imidazol-4-Ylacetate; 5-Hydroxytryptophol; 5,10-Methylenetetrahydrofolate; Protoporphyrin; Ammonioacetone; Quinonoid Dihydrobiopterin; Sphinganine; Selenomethionine; N(1)-Acetylspermidine; Calcitriol; Pristanic Acid; 12,13-Hydroxyoctadec-9(Z)-Enoate; 9,10-Hydroxyoctadec-12(Z)-Enoate; D-Fructose 1,6-Bisphosphate; Cocaine; 5-Amino-2-Oxopentanoic Acid; D-Arginine; Very Low Density Lipoprotein; Intermediate Density Lipoprotein; Low Density Lipoprotein; High Density Lipoprotein; ApoB100; ApoC1; ApoC2; ApoC3; ApoE; Dopamine 4-O-Sulphate; Dopamine-4-O-Glucuronide; Dopamine-3-O-Glucuronide; 4-S-Glutathionyl-5,6-Dihydroxyindoline; 5-S-Cysteinyldopamine; 5-S-Glutathionyl-Dopamine; 6,7-Dihydroxy-1,2,3,4-Tetrahydroisoquinoline; 1,2-Dehydrosalsolinol; Gd3; D-Glucosyl-N-Acylsphingosine; Alpha-N-Acetylneuraminosyl-(2->3)-Beta-D-Galactosyl-(1->4)-Beta-D-Glucosylceramide; Cytidine-5'-Monophosphate-N-Acetyl-Beta-Neuraminate; GalNac-Beta1->4(Neuac-Alpha2->8Neuac2->3)Gal-Beta1->4Glc-Beta1->1'Cer; N-Acetylneuraminosyl-D-Galactosyl-N-Acetyl-D-Galactosaminyl-(N-Acetylneuraminosyl)-D-Galactosyl-D-Glucosylceramide Dianion; 3,4-Dihydroxyphenylethanol; Trichloroethene; Bromobenzene; 7,12-Dimethylbenz[A]Anthracene; 4-(N-Nitrosomethylamino)-1-(3-Pyridyl)-1-Butanone; 1-Nitronaphthalene; 1,1-Dichloroethylene; 1,2-Dibromoethane; Tag-Extraction; Chylomicron; VLDL (Very Low-Density Lipoprotein); HDL (High-Density Lipoprotein); LDL (Low-Density Lipoprotein); Chylomicron-Remnant; VLDL-Remnant (Very Low-Density Lipoprotein); HDL-Remnant (High-Density Lipoprotein); LDL-Remnant (Low-Density Lipoprotein); Phospholipids-Extracellular-Pool; LPL; Gama-Tocotrienol.
Boundary reactions, extracellular space, both ways: Hemoglobin; Apoc-Lysine; 5'-Deoxyadenosine; Eumelanin; ({[(mannosyl),(phosphoethanolaminyl)]-dimannosyl},{phosphoethanolaminyl})-mannosyl-glucosaminyl-acylphosphatidylinositol-Protein (M4B); D-Glucose; D-Sorbitol; 12-Dehydrocholic acid; 12-Oxodeoxycholic acid; 12oxo-3alpha,7alpha-Dihydroxy-5beta-cholan-24-oic acid; 3-Dehydrochenodeoxychollyc acid; 7oxo-3alpha-hydroxy-5beta-cholan-24-oic acid; 3-Dehydrocholic acid; 3oxo-7alpha,12alpha-Dihydroxy-5beta-cholan-24-oic acid; 3-dehydro-Deoxycholate; 3-dehydro-Lithocholate; 7-Dehydrochenodeoxycholic acid; 7oxo-3alpha-hydroxy-5beta-cholan-24-oic acid; 7-Dehydrocholic acid; 7-Oxodeoxycholic acid; 7oxo-3alpha,12alpha-Dihydroxy-5beta-cholan-24-oic acid; Cholic acid-24glucuronide, CA-24G; Cholic acid 3-sulfate; Chenodeoxycholic acid-24glucuronide, CDCA-24G; Chenodeoxycholic acid-3glucuronide, CDCA-3G; Coprostanol; Deoxycholic acid-24glucuronide, CDA-24G; Deoxycholic acid-3glucuronide, CDA-3G; Deoxycholic acid 3-sulfate; Glycocholic acid 3-sulfate; Glycochenodeoxycholic acid 3-sulfate; Glycodeoxycholic acid 3-sulfate; Glycoursodeoxycholic acid 3-sulfate; Hyocholic acid-24glucuronide, HCA-24G; Hyocholic acid-6glucuronide, HCA-6G; Hyodeoxycholic acid-24glucuronide, HDCA-24G; Hyodeoxycholic acid-6glucuronide, HDCA-6G; Hyocholic acid; gamma-Muricholate; Isochenodeoxycholic acid; 3beta,7alpha-Dihydroxy-5beta-cholanic acid; Isochenodeoxycholic acid; 3beta,7alpha,12alpha-Trihydroxy-5beta-cholanic acid; Lithocholic acid-24glucuronide, CDCA-24G; Lithocholic acid-3glucuronide, CDCA-3G; Lithocholic acid 3-sulfate; Taurocholic acid 3-sulfate; Taurochenodeoxycholic acid 3-sulfate; Taurodeoxycholic acid 3-sulfate; Taurohyocholic acid; N-(3alpha,6alpha,7alpha-Trihydroxy-5beta-cholan-24-oyl)taurine; Tauroursodeoxycholic acid 3-sulfate; Ursocholic acid; 3alpha,7beta,12alpha-Trihydroxy-5beta-cholan-24-oic acid; 3alpha,7beta,12alpha-Trihydroxy-5beta-cholanic acid; 7beta-Hydroxyisocholic acid; 7-Epicholic acid; Ursodeoxycholic acid 3-sulfate; 12-HT or M-VI, 12-hydroxy tacrolimus; 13,31-O-Didesmethyl-tacrolimus; 13-O-desmethyl tacrolimus, 13-DMT or M-I; 1,4-Dihydroxy-midazolam; 13,15-O-didesmethyl tacrolimus; 15, 31-O-Didesmethyl-tacrolimus; 15-DMT or M-III, 15-O-desmethyl tacrolimus; 1-hydroxy S-ibuprofen; 1-hydroxy S-ibuprofen-glucuronide; 1'-OH-midazolam-glucuronide; 1'-OH-midazolam; 2-hydroxy-atorvastatin-acid / ortho-hydroxy-atorvastatin acid; 2-hydroxy-atorvastatin-acyl-glucuronide; 2-hydroxy-atorvastatin-lactone / ortho-hydroxy-atorvastatin lactone; 2-hydroxy-atorvastatin-lactone-glucuronide; 2-hydroxy-R-ibuprofen; 2-hydroxy-S-ibuprofen; 2-hydroxy S-ibuprofen-glucuronide; 31-DMT or M-II, 31-O-desmethyl tacrolimus; 3'-alpha,5'beta-dihydroxy-pravastatin / 3'-alpha5'beta6'beta-trihydroxy pravastatin; 3',5'-dihydrodiol-simvastatin-lactone form; 3-hydroxy R-ibuprofen; 3-hydroxy S-ibuprofen; 3-hydroxy S-ibuprofen-glucuronide; 3''-hydroxy-lovastatin acid form; 3'-S-hydroxy-pravastatin; 3'-S-hydroxy-pravastatin-tetranor; 3'-hydroxy-simvastatin-acid form; 3-alpha-iso-pravastatin; 3-hydroxy-acetaminophen; 4-beta-OH-gliclazide; 4-hydroxy-atorvastatin-acid / para-hydroxy-atorvastatin acid; 4-hydroxy-atorvastatin-lactone / para-hydroxy-atorvastatin lactone; 4-OH-midazolam-glucuronide; 4-OH-midazolam; 3-keto-5,6,-dihydroxy-pravastatin; 5,6-epoxy-3-alpha-iso-pravastatin; 5-hydroxy-fluvastatin; 5-hydroxy-fluvastatin-glucuronide; 6-alpha-OH-gliclazide; 6-beta-OH-gliclazide; 6-beta-OH-gliclazide-glucuronide; 6'-beta-carboxy-simvastatin-acid form; 6-epipravastatin; 6'-beta-hydroxy-lovastatin lactone form; 6'-beta-hydroxy-methyl-simvastatin-acid form; 6'-beta-hydroxy simvastatin acid; 6'-exomethylene-lovastatin-acid form; 6'-exomethylene-lovastatin lactone form; 6-hydroxy-fluvastatin; 6-hydroxy-fluvastatin-glucuronide; 7-alpha-OH-gliclazide; 7-beta-OH-gliclazide; 7-beta-OH-gliclazide-glucuronide; 7-hydroxy-3-alpha-iso-pravastatin; acetaminophen/paracetamol; Acetaminophen glucuronide; acetaminophen-glutathione-conjugate; allopurinol; AM19 (cyclosporine); AM1A4N (cyclosporine); AM1Ac (cyclosporine); AM1A (cyclosporine); AM1AL (cyclosporine); AM1c4N9 (cyclosporine); AM1c9 (cyclosporine); AM1c (cyclosporine); AM1c-glucuronide (cyclosporine); AM1 (cyclosporine); AM4N9 (cyclosporine); AM4N (cyclosporine); AM9 (cyclosporine); atorvastatin-acid; atorvastatin-lactone; R-carboxy ibuprofen; S-carboxy ibuprofen; S-carboxy ibuprofen glucuronide; carboxy-gliclazide; cerivastatin; cerivastatin-M1; cerivastatin-M23; cerivastatin-M24; cyclosporine; cyclosporine-sulphate; cysteine-conjugate-acetaminophen; deoxy-fluvastatin-dinor; N-desisopropyl-fluvastatin; dehydro-gliclazide; desacyl dehydro-pravastatin; 31-O-Desmethyl,19-Hydroxy,37, 39-Epoxy-tacrolimus; fluvastatin; des-isopropyl-dihydro-fluvastatin-tetranor; des-isopropyl-dihydro-fluvastatin-tetranor-glucuronide; glucuronide-conjugate of 3-methoxy-acetaminophen; Gliclazide; glucuronide-thiomethyl-acetaminophen conjugate; ibuprofen-R; ibuprofen-S; ibuprofen acyl glucuronide; 3'-hydroxy-iso-delta-4',5'-hydroxy acid form of lovastatin; Losartan-E3174/ losartan-M6; Losartan; Losartan-N1-glucuronide; Losartan-M1; Losartan-M2; Losartan-M4 (glucuronide derivative); Losartan-M5.
Boundary reactions, extracellular space, both ways: Losartan-N2-glucuronide / Losartan-M7; lovastatin lactone form; Midazolam; Midazolam-glucuronide; acetaminophen-mercapturate-conjugate/N-acetyl-cysteine-acetaminophen; Methyl-hydroxy-gliclazide; N-desmethyl-rosuvastatin; Nifedipine; acid metabolite of nifedipine; lactone form of nifedipine; Nitropyridine metabolite of nifedipine; hydroxy metabolite of nifedipine; oxypurinol; oxypurinol-1-riboside; oxypurinol-7-riboside; des-isoproylpropionic-acid-fluvastatin; pitavastatin; pitavastatin-lactone; pitavastatin-M3; pravastatin; pravastatin glucuronide; rosuvastatin; rosuvastatin-5S-lactone; sulphate-conjugate-3-methoxy-acetaminophen; simvastatin lactone form; simvastatin dihydroxy acid form; sulphate-conjugate of thiomethyl-acetaminophen; sulphate-conjugate-acetaminophen; Tacrolimus; taurine conjugate of S-ibuprofen; threo-isomer of fluvastain; trans-lactone-fluvastatin; Torasemide; Torasemide-M1; Torasemide-M3; Torasemide-M5; triol metabolite of pravastatin; thiomethyl-sulphoxide-acetaminophen-glucuronide; thiomethyl-sulphoxide-acetaminophen-sulphate; Caproic Acid; 1-Alpha,25-Dihydroxyvitamin D2; 2-Arachidonoylglycerol; Tags-Chylomicron-Pool; 1,2-Diacylglycerol-Chylomicron-Pool; Fatty-Acid-Chylomicron-Pool; Monoacylglycerol-Chylomicron-Pool; 1,2-Diacylglycerol-VLDL-Pool; Fatty-Acid-VLDL-Pool; 1-Acylglycerol-VLDL-Pool; Fatty-Acid-Uptake-Pool; 10Z-Heptadecenoic Acid; 11Z,14Z-Eicosadienoic Acid; 11Z,14Z,17Z-Eicosatrienoic Acid; 13Z-Eicosenoic Acid; 13Z-Octadecenoic Acid; 13Z,16Z-Docosadienoic Acid; 7Z-Octadecenoic Acid; 7Z-Tetradecenoic Acid; 10Z,13Z,16Z,19Z-Docosatetraenoic Acid; 10Z,13Z,16Z-Docosatriynoic Acid; 12Z,15Z,18Z,21Z-Tetracosatetraenoic Acid; 13Z,16Z,19Z-Docosatrienoic Acid; 7Z-Hexadecenoic Acid; 8Z,11Z-Eicosadienoic Acid; 9Z-Eicosenoic Acid; 9Z-Heptadecenoic Acid; 11Z-Docosenoic Acid; Heneicosanoic Acid; 5Z,8Z,11Z-Eicosatrienoic Acid; Nonadecanoic Acid; 5Z-Tetradecenoic Acid; Tricosanoic Acid; Tridecanoic Acid; 17Z-Hexacosenoic Acid; Nefa-Blood-Pool-In; Nefa-Blood-Pool-Out; Nonanoic Acid; Smcfa-Blood-Pool; Heptylic Acid; Undecylic Acid; Valeric Acid; Activation-PPARA; Bile-Pc-Pool; 5-L-Gamma-Glutamyl Amino Acid; Carbonic Acid; Benzpyrene; (Gal)1 (GalNAc)1 (GlcNAc)1 (Ser/Thr)1; (GlcNAc)7 (Man)3 (Asn)1; Deoxyinosine-5'-Triphosphate; Hydroxy Nifedipine; Maltoheptaose; Maltohexaose; Maltopentaose; Maltotetraose; Itaconic Acid; Adenosine-5'-Diphosphate-D-Mannose; D-Ribulose; D-Glucose 1,6-Bisphosphate; Hyodesoxycholic Acid; Glycodeoxycholic Acid; Retinyl Palmitate; Li+; Guanidine; Metformin; Quinidine; Magnesium; Cu2+; Cimetidine; Glycophosphatidylinositol (Gpi) Signal Sequence (C-Terminal Peptide); (Gal)4 (Glc)1 (GlcNAc)3 (LFuc)2 (Cer)1; V3(Neuac)2-Gb5Cer ((Gal)3 (GalNAc)1 (Glc)1 (Neu5Ac)2 (Cer)1); ((N-Acetyl-D-Glucosaminyl)5-(Alpha-D-Mannosyl)2-Beta-D-Mannosyl-Diacetylchitobiosyl)-L-Asparagine (Protein); 4 Hydroxy Retinoic Acid; 2-Keto-3-Deoxy-D-Glycero-D-Galactononic Acid; M3Gacpail Prot Heparan Sulfate; Dolichol, Human Liver Homolog.
Boundary reactions, endoplasmic reticulum, both ways: Glycophosphatidylinositol (Gpi)-Anchored Protein Precursor; Protein-Linked Serine Residue (Glycosaminoglycan Attachment Site).
Boundary reactions, extracellular space, leaves the system: S-Sulfo-L-Cysteine; Ubiquinol-10; Chylomicron Lipoprotein.
Boundary reactions, cytosol, both ways: 5(S)-Hydroperoxyeicosatetraenoic Acid; Band Membrane Protein (Universal, Erythrocyte --> 2.1,3,4.1); Fatty Acid 11-Cis-Retinol; 25-Hydroxyvitamin D2; Fatty Acid 9-Cis-Retinol; Chenodeoxycholate; Lithocholate; Taurolithocholate; Glycolithocholate; Ursodeoxycholate; Tauroursodeoxycholate; Glycoursodeoxycholate; Sulfoglycolithocholate; Sulfotaurolithocholate; Sulfochenodeoxycholate; Tyr-194 Of Apo-Glycogenin Protein (Primer For Glycogen Synthesis); (+)-Alpha-Tocopherol; Biotin; Cervonyl Coenzyme A; Choline; Cholate; Coenzyme A; Cervonic Acid, C22:6 N-3; Glycochenodeoxycholate; 13-Docosenoyl Coenzyme A; Flavin Adenine Dinucleotide Oxidized; Iron (Fe3+); Glycocholate; Beta Glucan-Glycocholate Complex; Glycogen, Structure 2 (Glycogenin-1,6-{7[1,4-Glc], 4[1,4-Glc]}); Hexadecanoate (N-C16:0); Linoleate; Linoleic Coenzyme A; Alpha-Linolenoyl Coenzyme A; Gamma-Linolenoyl Coenzyme A; Nicotinamide Adenine Dinucleotide; Nicotinamide Adenine Dinucleotide Phosphate; Octadecenoyl Coenzyme A (N-C18:1 Coenzyme A); Phylloquinone; Palmitoyl Coenzyme A (N-C16:0 Coenzyme A); Pyridoxamine; Pyridoxal; Pyridoxine; Fatty Acid Retinol; Retinol; Stearoyl Coenzyme A (N-C18:0 Coenzyme A); Triglyceride; Taurocholic acid; Taurochenodeoxycholate; Taurodeoxycholic Acid; 5,6,7,8-Tetrahydrofolate; Thiamine Diphosphate; Thiamine-Triphosphate; Timnodonic Acid C20:5, N-3; Eicosa-5,8,11,14,17-All-Cis-Pentaenoyl Coenzyme A; Calciol; 3Alpha,7Alpha-Dihydroxy-5Beta-Cholestanate; 3Alpha,7Alpha,12Alpha-Trihydroxy-5Beta-Cholestanoate; 5Beta-Cholestane-3Alpha,7Alpha,26-Triol; 7Alpha-Hydroxycholest-4-En-3-One; 7Alpha,12Alpha-Dihydroxycholest-4-En-3-One; 7-Ketolithocholate; Deoxycholate; 5Beta-Cholestane-3Alpha,7Alpha,12Alpha,24S,25-Pentol; 3,4-Dihydroxyphenylacetaldehyde; L-Histidine; L-Isoleucine; L-Leucine; L-Lysine; L-Methionine; L-Phenylalanine; L-Threonine; L-Tryptophan; L-Valine; L-Alanine; L-Arginine; L-Asparagine; L-Aspartate; L-Cysteine; L-Glutamine; L-Glutamate; L-Proline; L-Serine; L-Tyrosine; Glycine.
Boundary reactions, peroxisome, leaves the system: Sodium; 15S-Hydroperoxyeicosatetraenoate.
Boundary reactions, lysosome, both ways: 4-Aminobutanoate.

Subsystem: Exchange/demand reaction